diacetylmonoxime
organism not stated, Comparative Toxicogenomics Database, MeSH C004717

Effects on cell and tissue processes:
- diacetylmonoxime results in increased toxin catabolic process (PMID 35963314)
